Reaction: Acetyl-CoA + Gentamicin XK62-2 <-> Coenzyme A + N3'-Acetylgentamicin XK62-2 (SABIO-RK)

Escherichia coli: gentamicin 3'-N-acetyltransferase (EC 2.3.1.60). Source: Substrate specificity and structure-activity relationships of gentamicin acetyltransferase I. The dependence of antibiotic resistance (PMID 681328).
  - Acetyl-CoA + Gentamicin XK62-2 => N3'-Acetylgentamicin XK62-2 + Coenzyme A; rate law Michaelis-Menten; pH 7.8, 25 °C; Km(Gentamicin XK62-2) 1.06e-06 ± 3e-08 M, Vmax 7.333e-05 ± 1.667e-06 katal g^-1, kcat/Km(Gentamicin XK62-2) 3.9e+06 ± 1e+05 M^-1 s^-1, concentration(Acetyl-CoA) 6e-05 M